# CBL (Cbl proto-oncogene)

Organism: Homo sapiens
Source: CollecTRI2
Regulator class: candidate transcription cofactor
Content: signed links from curated resources and from text mining of abstracts (ExTRI2); counts in brackets are statements of an increase or a decrease

Activated targets (40):
- ABI1 (abl interactor 1): ExTRI2; PMID 35839699
- ABI2 (abl interactor 2): ExTRI2; PMID 35839699
- AKT1 (AKT serine/threonine kinase 1): ExTRI2 (7 up, 6 down); PMID 21175263, 12508108, 19734451, 21837364, 14551058, 10633073, 23803604, 20133944 and 8 more
- ALPK2 (alpha kinase 2): ExTRI2; PMID 28711523
- ATP2A2 (ATPase sarcoplasmic/endoplasmic reticulum Ca2+ transporting 2): ExTRI2; PMID 37450238
- CASP3 (caspase 3): ExTRI2; PMID 11113140
- CBLB (Cbl proto-oncogene B): ExTRI2; PMID 16503409
- CD38 (CD38 molecule): ExTRI2; PMID 18974118
- CEBPB (CCAAT enhancer binding protein beta): ExTRI2 (2 up, 0 down); PMID 33421903, 32822868
- CFLAR (CASP8 and FADD like apoptosis regulator): ExTRI2 (3 up, 2 down); PMID 26142735, 27927016, 23319802
- CRK (CRK proto-oncogene, adaptor protein): ExTRI2; PMID 10633073, 14640702, 15128873
- ESR1 (estrogen receptor 1): ExTRI2; PMID 29114012
- FCER1A (Fc epsilon receptor Ia): ExTRI2; PMID 25388255, 16177060
- FGR (FGR proto-oncogene, Src family tyrosine kinase): ExTRI2; PMID 12435267, 12652654
- FN1 (fibronectin 1): ExTRI2 (2 up, 0 down); PMID 11313921
- GRB2 (growth factor receptor bound protein 2): ExTRI2 (3 up, 0 down); PMID 35069869, 27472394
- HCAR3 (hydroxycarboxylic acid receptor 3): ExTRI2; PMID 11309621
- HGS (hepatocyte growth factor-regulated tyrosine kinase substrate): ExTRI2; PMID 15828871
- IL6 (interleukin 6): ExTRI2; PMID 29114012
- JUN (Jun proto-oncogene, AP-1 transcription factor subunit): ExTRI2; PMID 16982329
- LGR5 (leucine rich repeat containing G protein-coupled receptor 5): ExTRI2; PMID 37292716
- MAPK10 (mitogen-activated protein kinase 10): ExTRI2; PMID 18773943
- MAPK3 (mitogen-activated protein kinase 3): ExTRI2; PMID 18974118
- MMP2 (matrix metallopeptidase 2): ExTRI2 (3 up, 0 down); PMID 20717917
- MTR (5-methyltetrahydrofolate-homocysteine methyltransferase): ExTRI2 (6 up, 0 down); PMID 7901104, 1744096, 24470095, 18606554, 3194435, 29153845, 7694037, 6112240 and 1 more
- NGFR (nerve growth factor receptor): ExTRI2 (2 up, 0 down); PMID 17524373
- NTRK2 (neurotrophic receptor tyrosine kinase 2): ExTRI2 (2 up, 0 down); PMID 24845182
- ODC1 (ornithine decarboxylase 1): ExTRI2; PMID 7837784
- PDPK1 (3-phosphoinositide dependent protein kinase 1): ExTRI2; PMID 11956152
- PIK3R1 (phosphoinositide-3-kinase regulatory subunit 1): ExTRI2 (7 up, 0 down); PMID 16313344, 9414268, 14640702, 15581361, 9259313, 23744514, 9886492
- PRKCI (protein kinase C iota): ExTRI2; PMID 11956152
- RAP1A (RAP1A, member of RAS oncogene family): ExTRI2 (2 up, 3 down); PMID 12671687, 9820532, 16741904, 11804588
- RHOQ (ras homolog family member Q): ExTRI2 (4 up, 0 down); PMID 11309621, 16494846, 33393497, 18388891
- SDS (serine dehydratase): ExTRI2; PMID 11750758
- SPI1 (Spi-1 proto-oncogene): ExTRI2 (2 up, 0 down); PMID 33421903, 32822868
- TGFBR2 (transforming growth factor beta receptor 2): ExTRI2 (2 up, 1 down); PMID 23290524, 31315051
- TNFSF11 (TNF superfamily member 11): ExTRI2; PMID 11406619
- TRIP10 (thyroid hormone receptor interactor 10): ExTRI2; PMID 18388891
- WASF2 (WASP family member 2): ExTRI2; PMID 35839699
- ZBTB25 (zinc finger and BTB domain containing 25): ExTRI2; PMID 28711523

Repressed targets (128):
- SNAI1 (snail family transcriptional repressor 1): ExTRI2 (0 up, 2 down); PMID 36504051
- FYN (FYN proto-oncogene, Src family tyrosine kinase): ExTRI2 (0 up, 9 down); PMID 19966925, 10629042, 15208330, 15190072, 34729053
- FOS (Fos proto-oncogene, AP-1 transcription factor subunit): ExTRI2; PMID 9989826
- SSR4 (signal sequence receptor subunit 4): ExTRI2; PMID 26393915
- FASLG (Fas ligand): ExTRI2; PMID 25140833
- GAB2 (GRB2 associated binding protein 2): ExTRI2; PMID 23803604
- EZH2 (enhancer of zeste 2 polycomb repressive complex 2 subunit): ExTRI2 (1 up, 2 down); PMID 24697523
- MTOR (mechanistic target of rapamycin kinase): ExTRI2 (1 up, 1 down); PMID 18663086, 32386556
- RUNX3 (RUNX family transcription factor 3): ExTRI2 (0 up, 2 down); PMID 34798872
- MET (MET proto-oncogene, receptor tyrosine kinase): ExTRI2 (0 up, 4 down); PMID 11894096, 37690689, 17449471
- RET (ret proto-oncogene): ExTRI2 (1 up, 3 down); PMID 31260484, 17449471, 24466333, 22588125, 18753381
- HCK (HCK proto-oncogene, Src family tyrosine kinase): ExTRI2 (1 up, 1 down); PMID 11896602, 12652654
- TNFRSF10B (TNF receptor superfamily member 10b): ExTRI2 (0 up, 4 down); PMID 33050333, 26964637, 32825566, 23306613
- KIT (KIT proto-oncogene, receptor tyrosine kinase): ExTRI2 (1 up, 4 down); PMID 19734451, 16780420, 25534201, 22246246, 17904548, 15315962
- SPN (sialophorin): ExTRI2; PMID 17202354
- BCR (BCR activator of RhoGEF and GTPase): ExTRI2; PMID 24440645, 17202354
- EIF2AK3 (eukaryotic translation initiation factor 2 alpha kinase 3): ExTRI2; PMID 25348515
- JAK2 (Janus kinase 2): ExTRI2 (2 up, 8 down); PMID 31107544, 28676638, 23696637, 22087308, 30573782, 28611190, 34798872, 33125970
- PDCD1 (programmed cell death 1): ExTRI2; PMID 31882749
- CD3E (CD3 epsilon subunit of T-cell receptor complex): ExTRI2; PMID 16327786
- DIO3 (iodothyronine deiodinase 3): ExTRI2 (0 up, 2 down); PMID 36504051
- TGFB1 (transforming growth factor beta 1): ExTRI2; PMID 22310290
- VAV1 (vav guanine nucleotide exchange factor 1): ExTRI2 (0 up, 2 down); PMID 12881521, 11994499
- BIRC3 (baculoviral IAP repeat containing 3): ExTRI2; PMID 16301331
- CDH2 (cadherin 2): ExTRI2; PMID 36504051
- LYN (LYN proto-oncogene, Src family tyrosine kinase): ExTRI2 (1 up, 7 down); PMID 14531861, 25965880, 23696637, 15190072
- KLRK1 (killer cell lectin like receptor K1): ExTRI2; PMID 24846123
- LCK (LCK proto-oncogene, Src family tyrosine kinase): ExTRI2; PMID 11904433
- TRAJ60 (T cell receptor alpha joining 60 (pseudogene)): ExTRI2; PMID 12707333
- DIABLO (diablo IAP-binding mitochondrial protein): ExTRI2; PMID 16301331
- CSF1R (colony stimulating factor 1 receptor): ExTRI2 (2 up, 3 down); PMID 11964285, 33232786, 38170572, 11850825, 21041311
- IL12B (interleukin 12B): ExTRI2 (0 up, 2 down); PMID 21799517, 15837792
- MAPK8 (mitogen-activated protein kinase 8): ExTRI2 (1 up, 1 down); PMID 19546888, 10962563
- SRC (SRC proto-oncogene, non-receptor tyrosine kinase): ExTRI2 (1 up, 6 down); PMID 21175263, 24269698, 34729053, 11448952, 17094785, 27472394, 29899407
- PTK2B (protein tyrosine kinase 2 beta): ExTRI2; PMID 30382081
- SHC1 (SHC adaptor protein 1): ExTRI2; PMID 23803604
- MST1R (macrophage stimulating 1 receptor): ExTRI2 (0 up, 2 down); PMID 12802274, 16740632
- SLTM (SAFB like transcription modulator): ExTRI2 (1 up, 7 down); PMID 27244893, 28835699, 23208509, 31260484, 11741535, 37488079, 31120930, 24384534 and 2 more
- CLDN1 (claudin 1): ExTRI2 (0 up, 2 down); PMID 36504051
- UBASH3B (ubiquitin associated and SH3 domain containing B): ExTRI2; PMID 26449661
- TRBV20OR9-2 (T cell receptor beta variable 20/OR9-2 (non-functional)): ExTRI2 (0 up, 2 down); PMID 24638062, 16327786, 12415267
- ARHGEF6 (Rac/Cdc42 guanine nucleotide exchange factor 6): ExTRI2; PMID 25450678
- FLT1 (fms related receptor tyrosine kinase 1): ExTRI2; PMID 25387128, 15001553
- STAT3 (signal transducer and activator of transcription 3): ExTRI2 (1 up, 2 down); PMID 30573782, 11448952, 19401194, 33125970
- STAT1 (signal transducer and activator of transcription 1): ExTRI2 (0 up, 3 down); PMID 11704862, 34798872, 36899018
- CA2 (carbonic anhydrase 2): ExTRI2 (0 up, 2 down); PMID 30871199
- EGF (epidermal growth factor): ExTRI2 (2 up, 2 down); PMID 10544191, 12171522
- SPRY2 (sprouty RTK signaling antagonist 2): ExTRI2 (0 up, 7 down); PMID 36749775, 33116878, 12593796, 17255109, 16888801
- ALPP (alkaline phosphatase, placental): ExTRI2 (1 up, 2 down); PMID 15190072, 23533197
- FCGR2A (Fc gamma receptor IIa): ExTRI2 (0 up, 2 down); PMID 21372129, 19201892
- LCP2 (lymphocyte cytosolic protein 2): ExTRI2; PMID 10358158
- ITGA5 (integrin subunit alpha 5): ExTRI2; PMID 34010655
- NOTCH1 (notch receptor 1): ExTRI2; PMID 24458840
- GJA1 (gap junction protein alpha 1): ExTRI2; PMID 27693578
- CD247 (CD247 molecule): ExTRI2; PMID 16116204
- IFNB1 (interferon beta 1): ExTRI2 (0 up, 2 down); PMID 27503123
- TNF (tumor necrosis factor): ExTRI2 (1 up, 1 down); PMID 10544191, 29114012
- RBP4 (retinol binding protein 4): ExTRI2 (1 up, 2 down); PMID 29114012
- BCL2L11 (BCL2 like 11): ExTRI2 (1 up, 2 down); PMID 20133944, 16301331
- CD274 (CD274 molecule): ExTRI2 (0 up, 2 down); PMID 29364514
- FGFR2 (fibroblast growth factor receptor 2): ExTRI2 (0 up, 3 down); PMID 15190072
- EPHB2 (EPH receptor B2): ExTRI2; PMID 11847211
- AXL (AXL receptor tyrosine kinase): ExTRI2 (0 up, 2 down); PMID 25965880
- STAP2 (signal transducing adaptor family member 2): ExTRI2; PMID 19401194
- FOXO3 (forkhead box O3): ExTRI2; PMID 36538986
- FRS3 (fibroblast growth factor receptor substrate 3): ExTRI2; PMID 23279575
- SLC2A1 (solute carrier family 2 member 1): ExTRI2 (0 up, 2 down); PMID 32707731
- NLRP3 (NLR family pyrin domain containing 3): ExTRI2; PMID 32707731
- ZAP70 (zeta chain of T cell receptor associated protein kinase 70): ExTRI2 (0 up, 9 down); PMID 10779765, 9407100, 10490604, 10074432, 10358158, 10375551, 11904433
- CDH1 (cadherin 1): ExTRI2 (0 up, 2 down); PMID 36504051
- TXK (TXK tyrosine kinase): ExTRI2; PMID 9570294, 15208330, 25965880
- POLQ (DNA polymerase theta): ExTRI2; PMID 36580665
- SYK (spleen associated tyrosine kinase): ExTRI2 (1 up, 8 down); PMID 10617633, 11742985, 10074432, 10375551, 9103201, 31120930, 12145291, 17336612 and 2 more
- ITGB1 (integrin subunit beta 1): ExTRI2 (1 up, 1 down); PMID 33676114, 9663390
- TEK (TEK receptor tyrosine kinase): ExTRI2; PMID 23754070
- CTNNB1 (catenin beta 1): ExTRI2 (2 up, 4 down); PMID 37199660, 34817293, 30029779, 27661103
- IL18R1 (interleukin 18 receptor 1): ExTRI2; PMID 24018043
- TNFRSF10A (TNF receptor superfamily member 10a): ExTRI2; PMID 23306613
- EPHA2 (EPH receptor A2): ExTRI2 (0 up, 4 down); PMID 12147253, 12496371
- VIM (vimentin): ExTRI2; PMID 36504051
- BCL2 (BCL2 apoptosis regulator): ExTRI2 (0 up, 2 down); PMID 11113140, 20133944
- PDGFRA (platelet derived growth factor receptor alpha): ExTRI2 (0 up, 9 down); PMID 9234717, 15708558, 9653117, 17298174, 22623369, 30057274, 10347229, 17620338
- AXIN2 (axin 2): ExTRI2; PMID 32113662
- CTSK (cathepsin K): ExTRI2; PMID 31299383, 26393915
- CFTR (CF transmembrane conductance regulator): ExTRI2 (1 up, 4 down); PMID 20525683, 21995445, 23750297
- EPHA8 (EPH receptor A8): ExTRI2; PMID 23085373, 20100865
- EPHB1 (EPH receptor B1): ExTRI2 (0 up, 2 down); PMID 33579361, 18034775
- NECTIN1 (nectin cell adhesion molecule 1): ExTRI2; PMID 28381567
- IL1B (interleukin 1 beta): ExTRI2; PMID 32707731
- MAPK14 (mitogen-activated protein kinase 14): ExTRI2; PMID 23803604, 23085457
- PIK3CD (phosphatidylinositol-4,5-bisphosphate 3-kinase catalytic subunit delta): ExTRI2; PMID 25815461
- VEGFA (vascular endothelial growth factor A): ExTRI2 (0 up, 3 down); PMID 23744067, 24583314, 33125970
- BGLAP (bone gamma-carboxyglutamate protein): ExTRI2 (0 up, 2 down); PMID 27884787, 21596750
- IRF4 (interferon regulatory factor 4): ExTRI2; PMID 29562201
- RAB27B (RAB27B, member RAS oncogene family): ExTRI2 (1 up, 1 down); PMID 37317974, 37317963
- IL10 (interleukin 10): ExTRI2; PMID 33962939
- CDC42 (cell division cycle 42): ExTRI2 (0 up, 2 down); PMID 20940296
- IL18 (interleukin 18): ExTRI2; PMID 30382081
- NR4A1 (nuclear receptor subfamily 4 group A member 1): ExTRI2 (1 up, 1 down); PMID 20133944
- LAT (linker for activation of T cells): ExTRI2 (0 up, 2 down); PMID 17938199, 10358158
- F2RL1 (F2R like trypsin receptor 1): ExTRI2; PMID 15708858, 19684015, 17675298
- ARHGEF7 (Rho guanine nucleotide exchange factor 7): ExTRI2; PMID 16407834
- CDKN2B (cyclin dependent kinase inhibitor 2B): ExTRI2; PMID 22310290
- IRF8 (interferon regulatory factor 8): ExTRI2; PMID 15837792
- MAPK1 (mitogen-activated protein kinase 1): ExTRI2 (3 up, 4 down); PMID 21175263, 9388222, 25780420, 21725207, 21837364, 10620516, 23803604
- SLA2 (Src like adaptor 2): ExTRI2; PMID 17353186
- IL2RG (interleukin 2 receptor subunit gamma): ExTRI2; PMID 16004964
- RELB (RELB proto-oncogene, NF-kB subunit): ExTRI2; PMID 33962939
- STAT5A (signal transducer and activator of transcription 5A): ExTRI2 (2 up, 3 down); PMID 23533197, 28676638, 10374881, 12193575, 11704862
- ERBB2 (erb-b2 receptor tyrosine kinase 2): ExTRI2 (0 up, 13 down); PMID 27708243, 10940298, 37354072, 23279575, 17875712, 19263517, 27050377, 12574167 and 1 more
- WAS (WASP actin nucleation promoting factor): ExTRI2; PMID 26331277
- FLT3 (fms related receptor tyrosine kinase 3): ExTRI2 (0 up, 3 down); PMID 19734451, 19276253, 25534201
- IL2 (interleukin 2): ExTRI2 (1 up, 3 down); PMID 30021515, 17897636, 8995243, 29938552
- SP7 (Sp7 transcription factor): ExTRI2 (0 up, 2 down); PMID 26393915, 25744063
- SOX2 (SRY-box transcription factor 2): ExTRI2; PMID 24458840
- NTRK1 (neurotrophic receptor tyrosine kinase 1): ExTRI2; PMID 21570973
- EGFR (epidermal growth factor receptor): ExTRI2 (13 up, 87 down); PMID 23457600, 10617627, 37903221, 20085752, 34433654, 16228008, 24985478, 17288526 and 101 more
- PDGFRB (platelet derived growth factor receptor beta): ExTRI2 (1 up, 4 down); PMID 17620338, 17082185, 15753096, 27048651
- RUNX2 (RUNX family transcription factor 2): ExTRI2 (0 up, 3 down); PMID 21596750, 23533197
- PLEKHO1 (pleckstrin homology domain containing O1): ExTRI2; PMID 36347273
- TYRO3 (TYRO3 protein tyrosine kinase): ExTRI2 (1 up, 1 down); PMID 15708558, 25534201
- CDKN1A (cyclin dependent kinase inhibitor 1A): ExTRI2; PMID 22310290
- NCK1 (NCK adaptor protein 1): ExTRI2; PMID 24287595, 31761329
- RAC1 (Rac family small GTPase 1): ExTRI2 (0 up, 2 down); PMID 15922744, 20940296
- CXCL8 (C-X-C motif chemokine ligand 8): ExTRI2; PMID 23744067, 34998158
- PLCG1 (phospholipase C gamma 1): ExTRI2 (5 up, 10 down); PMID 21242968, 12803489, 10745081, 12941616, 20592236, 17372230, 21918248, 12717426 and 1 more
- CD40LG (CD40 ligand): ExTRI2 (1 up, 1 down); PMID 11086108
- IGF1 (insulin like growth factor 1): ExTRI2 (0 up, 2 down); PMID 23533197

Targets with no sign in the literature, given a negative sign by the database's default rules (34):
- EPS8 (EGFR pathway substrate 8, signaling adaptor): ExTRI2; PMID 27629044
- SPRED2 (sprouty related EVH1 domain containing 2): ExTRI2; PMID 17094949
- FGFR3 (fibroblast growth factor receptor 3): ExTRI2; PMID 18485666
- KDR (kinase insert domain receptor): ExTRI2; PMID 15673613
- INSR (insulin receptor): ExTRI2; PMID 12444928, 11001060
- NOTCH3 (notch receptor 3): ExTRI2; PMID 19966856
- PTEN (phosphatase and tensin homolog): ExTRI2; PMID 35563843
- FGFR1 (fibroblast growth factor receptor 1): ExTRI2; PMID 16125056
- MAP3K4 (mitogen-activated protein kinase kinase kinase 4): ExTRI2; PMID 23085457
- PXN (paxillin): ExTRI2; PMID 23343344
- PTK2 (protein tyrosine kinase 2): ExTRI2; PMID 23343344, 19401194
- CD5 (CD5 molecule): ExTRI2; PMID 20085752
- RNF126 (ring finger protein 126): ExTRI2; PMID 23418353
- NOX1 (NADPH oxidase 1): ExTRI2; PMID 26781991
- SH2B2 (SH2B adaptor protein 2): ExTRI2; PMID 15737992
- SORBS2 (sorbin and SH3 domain containing 2): ExTRI2; PMID 15659545
- MMACHC (metabolism of cobalamin associated C): ExTRI2; PMID 27349184
- RNF115 (ring finger protein 115): ExTRI2; PMID 23418353
- ERBB4 (erb-b2 receptor tyrosine kinase 4): ExTRI2; PMID 19263517, 23153581
- HSPB1 (heat shock protein family B (small) member 1): ExTRI2; PMID 23085457
- SLC2A4 (solute carrier family 2 member 4): ExTRI2; PMID 15258163
- CUBN (cubilin): ExTRI2; PMID 11581259
- ADIPOQ (adiponectin, C1Q and collagen domain containing): ExTRI2; PMID 29114012
- CFL1 (cofilin 1): ExTRI2; PMID 28827787
- CTNND1 (catenin delta 1): ExTRI2; PMID 8551236
- SIRT2 (sirtuin 2): ExTRI2; PMID 25285640
- EPOR (erythropoietin receptor): ExTRI2; PMID 12444928
- CDH4 (cadherin 4): ExTRI2; PMID 22820501
- TP53 (tumor protein p53): ExTRI2; PMID 19457607
- TNFSF10 (TNF superfamily member 10): ExTRI2; PMID 23085457
- NCK2 (NCK adaptor protein 2): ExTRI2; PMID 36504051, 24287595
- CBLC (Cbl proto-oncogene C): ExTRI2; PMID 10571044
- BSG (basigin (Ok blood group)): ExTRI2; PMID 17110457
- LEP (leptin): ExTRI2; PMID 29114012
